Category: 3-Methylglutaconic aciduria type 3
Organism: Homo sapiens
Source: DisGeNet, disease

Members (2):
MICOS13, OPA3